IFIH1 gain-of-function mutation
KEGG variant 64135v2, Homo sapiens
Type: Gain of function
Gene: IFIH1  interferon induced with helicase C domain 1

## Variations
mutations; OmimVar: 606951

## Networks
RLR signaling (nt06519)

## Diseases
Aicardi-Goutieres syndrome (H00290)
Singleton-Merten syndrome (H01571)

## References
Rice GI et al. Gain-of-function mutations in IFIH1 cause a spectrum of human disease phenotypes associated with upregulated type I interferon signaling. Nat Genet 46:503-509 (2014) doi:10.1038/ng.2933
Rutsch F et al. A specific IFIH1 gain-of-function mutation causes Singleton-Merten syndrome. Am J Hum Genet 96:275-82 (2015) doi:10.1016/j.ajhg.2014.12.014
